Curated chemical-gene interactions, Comparative Toxicogenomics Database
Organism: Rattus norvegicus

The compound results in decreased expression of mRNA:
- Actl7a, Bex2, Ddit4, Egr1, Fscn2, Fus, H2bc27, Hexim2, Hmga1, Ifit3, Pom121l2, Tent5d, Zfp36l2, Zfp524, Zfp703 (PMID 27905518)
- Bmp4, Hoxa13, Hoxd13 (PMID 17161201)
- Shh (PMID 16369776)

The compound results in increased expression of protein:
- Mki67 (PMID 37527026)
- Sox9 (PMID 35930101)

The compound results in decreased activity of protein:
- Ache (PMID 21251949)

The compound results in decreased expression of protein:
- Ache (PMID 3868355)

The compound results in increased phosphorylation of protein:
- H2ax (PMID 37527026)

The compound results in increased expression of mRNA alternative form:
- Jag1 (PMID 35930101)

Interactions in context:
- [Chlorpyrifos co-treated with the compound] results in decreased expression of BEX2 mRNA (PMID 27905518)
- [Chlorpyrifos co-treated with the compound] results in decreased expression of DDIT4 mRNA (PMID 27905518)
- [Chlorpyrifos co-treated with the compound] results in decreased expression of EGR1 mRNA (PMID 27905518)
- [Chlorpyrifos co-treated with the compound] results in decreased expression of FSCN2 mRNA (PMID 27905518)
- [Chlorpyrifos co-treated with the compound] results in decreased expression of FUS mRNA (PMID 27905518)
- [Chlorpyrifos co-treated with the compound] results in decreased expression of FZD5 mRNA (PMID 27905518)
- [Chlorpyrifos co-treated with the compound] results in decreased expression of GNAO1 mRNA (PMID 27905518)
- [Chlorpyrifos co-treated with the compound] results in decreased expression of GTF3C6 mRNA (PMID 27905518)
- [Chlorpyrifos co-treated with the compound] results in decreased expression of HMGA1 mRNA (PMID 27905518)
- [Chlorpyrifos co-treated with the compound] results in decreased expression of INPP5J mRNA (PMID 27905518)
- [Chlorpyrifos co-treated with the compound] results in decreased expression of PAK2 mRNA (PMID 27905518)
- [Chlorpyrifos co-treated with the compound] results in decreased expression of REEP6 mRNA (PMID 27905518)
- [Chlorpyrifos co-treated with the compound] results in decreased expression of RUNX2 mRNA (PMID 27905518)
- [Chlorpyrifos co-treated with the compound] results in decreased expression of ZFP362 mRNA (PMID 27905518)

Effects on cell and tissue processes:
- the compound affects embryo development, in Embryo, Mammalian, Tail (PMID 35930101)

Compound: Ethylenethiourea (MeSH D005031)
